# SLC15A2
Organism: Homo sapiens
Identifier: Q16348
Protein name: Solute carrier family 15 member 2

Regulation collected from pathway and interaction resources:
1. Small molecules without a cited paper, each acts on SLC15A2: 216239 [CancerDrugsDB]
2. Binding partners, no direction known: PDZK1 [HINT, HPRD; PMID 15553237, 30220543]

Intercellular roles and location: cell surface, intracellular, plasma membrane, receptor, transmembrane, transporter